Poc1b mouse PMID:37070736
GO-CAM causal activity model. Organism: Mus musculus.

Activities:
1. activity of Poc1b [mutant phenotype: PMID 37070736]
   occurs in: sperm [PMID 37070736]
   is causally upstream of or within homeostasis of number of cells [mutant phenotype: PMID 37070736]
2. activity of Poc1b [mutant phenotype: PMID 37070736]
   occurs in: sperm [PMID 37070736]
   is causally upstream of or within cellular component organization [mutant phenotype: PMID 37070736]
3. activity of Poc1b [mutant phenotype: PMID 37070736]
   is causally upstream of or within sperm motility [mutant phenotype: PMID 37070736]
4. activity of Poc1b [mutant phenotype: PMID 37070736]
   is causally upstream of or within acrosome assembly [mutant phenotype: PMID 37070736]
5. activity of Poc1b [mutant phenotype: PMID 37070736]
   is causally upstream of or within sperm flagellum assembly [mutant phenotype: PMID 37070736]

Gene products: Poc1b